microRNA: hsa-miR-1279
Species: Homo sapiens
Database: miRTarBase
Content: experimentally tested microRNA to target interactions; genes are those of the organism named

Weak evidence from HITS-CLIP, PMID 19536157 (7):
ANKRD46 VLDLR MED7 SPN COLEC10 SCOC LGSN

Weak evidence from HITS-CLIP, PMID 21572407 (1):
DYNC2LI1

Weak evidence from HITS-CLIP, PMID 23313552 (4):
- NUP98 (nucleoporin 98 and 96 precursor)
- CACNG8 (calcium voltage-gated channel auxiliary subunit gamma 8)
- WAC (WW domain containing adaptor with coiled-coil)
- NR3C1 (nuclear receptor subfamily 3 group C member 1)

Weak evidence from HITS-CLIP, PMID 23824327 (7):
- FRMD3 (FERM domain containing 3)
- PTPRM (protein tyrosine phosphatase receptor type M)
- AJAP1 (adherens junctions associated protein 1)
- ZNF417 (zinc finger protein 417)
- PPP2R1A (protein phosphatase 2 scaffold subunit Aalpha)
- RBM27 (RNA binding motif protein 27)
- UTP4 (UTP4 small subunit processome component)

Weak evidence from HITS-CLIP, PMID 24906430 (1):
NOTCH2NLA

Weak evidence from HITS-CLIP, PMID 27418678 (1):
CNOT6

Weak evidence from PAR-CLIP, HITS-CLIP, PMID 21572407 (1):
KPNA3

Weak evidence from PAR-CLIP, PMID 20371350 (5):
- SIX4 (SIX homeobox 4)
- ATM (ATM serine/threonine kinase)
- MIDN (midnolin)
- PURA (purine rich element binding protein A)
- ZBTB33 (zinc finger and BTB domain containing 33)

Weak evidence from PAR-CLIP, PMID 21572407 (7):
- C19orf12 (chromosome 19 open reading frame 12)
- ETNK1 (ethanolamine kinase 1)
- MED10 (mediator complex subunit 10)
- RGPD4 (RANBP2 like and GRIP domain containing 4)
- SUPT7L (SPT7 like, STAGA complex subunit gamma)
- ZBTB44 (zinc finger and BTB domain containing 44)
- ZFYVE21 (zinc finger FYVE-type containing 21)

Weak evidence from PAR-CLIP, PMID 22012620 (7):
ADO, GPC6, PHAF1, PHLPP1, RNF222, SLC7A11, WNK1

Weak evidence from PAR-CLIP, PMID 22100165 (4):
EIF6, FGF9, SYPL1, ZDHHC2

Weak evidence from PAR-CLIP, PMID 22291592 (1):
BBX

Weak evidence from PAR-CLIP, PMID 23446348 (18):
- NDUFA12 (NADH:ubiquinone oxidoreductase subunit A12)
- ZSWIM6 (zinc finger SWIM-type containing 6)
- CALM2 (calmodulin 2)
- YY1 (YY1 transcription factor)
- SCAMP1 (secretory carrier membrane protein 1)
- EIF1AX (eukaryotic translation initiation factor 1A X-linked)
- PURG (purine rich element binding protein G)
- NUDT3 (nudix hydrolase 3)
- ABCA6 (ATP binding cassette subfamily A member 6)
- PLEKHA6 (pleckstrin homology domain containing A6)
- FGB (fibrinogen beta chain)
- SAMD8 (sterile alpha motif domain containing 8)
- NUP54 (nucleoporin 54)
- DBT (dihydrolipoamide branched chain transacylase E2)
- LYPD6 (LY6/PLAUR domain containing 6)
- ZC3H12C (zinc finger CCCH-type containing 12C)
- STRIP2 (striatin interacting protein 2)
- SPRING1 (SREBF pathway regulator in golgi 1)

Weak evidence from PAR-CLIP, PMID 23592263 (7):
EDN1, SOX4, RAB6C, PPIC, MFF, SESN3, ITGB8

Weak evidence from PAR-CLIP, PMID 24398324 (1):
POLD3

Weak evidence from PAR-CLIP, PMID 26701625 (1):
CLDND1

Weak evidence from PAR-CLIP, PMID 27292025 (3):
FAM227A, MLLT10, NEK2
